Text mining of the figure suggests these Homo sapiens genes: CCL2, CXCL10, SPP1, LGALS3, TNFSF12, CCL3, CCL4, CCL5, TREM2, APP, ATM, LRRK2

Caption: Role of Tissue Macrophages in Diseases. In neurodegenerative disorders such as Alzheimer’s and Parkinson’s diseases, macrophages are implicated in neuronal damage and neurotoxicity, involving the processing of amyloid-beta and alpha-synuclein. In metabolic disorders like obesity, which represents a state of systemic chronic inflammation, macrophages accelerate the development of insulin resistance and affect the efficacy of cell-based immunotherapies through tumor-associated macrophage interactions. Additionally, the diverse functions of macrophages are also evident in the progression of hepatic diseases, including hepatitis, liver cirrhosis, and hepatocellular carcinoma. p-Tau phosphorylated tau, APP amyloid precursor protein, SAPPβ soluble amyloid precursor protein beta, TREM2 triggering receptor expressed on myeloid cells 2, LRRK2 leucine-rich repeat kinase 2, NADPH nicotinamide adenine dinucleotide phosphate (reduced form), NOTCH NOTCH signaling pathway, mTOR1 mechanistic target of rapamycin complex 1, P53 tumor protein p53, CXCL10 C-X-C motif chemokine ligand 10, LGALS3 galectin-3 TNFsf12 tumor necrosis factor superfamily member 12
Paper: Tissue macrophages: origin, heterogenity, biological functions, diseases and therapeutic targets. Fan Guan, et al. Signal Transduct Target Ther. 2025;10(NA). PMC11889221, F6
Pathway figure: Tissue Macrophages in Diseases
